A pathway in Homo sapiens.

How the pathway is wired:
- (RAD51B, TNFRSF10A) leads to (Mitochondrial dysfunction, Stress response, Lipid metabolism and transport)
- (Mitochondrial dysfunction, Stress response, Lipid metabolism and transport) leads to Dry AMD
- (APOE, LIPC, BAIAP2L2, LSS, ABCA4, CETP, GPX4, PRMT6) leads to (Mitochondrial dysfunction, Stress response, Lipid metabolism and transport)
- Photoreceptors leads to (Mitochondrial dysfunction, Stress response, Lipid metabolism and transport)
- (RDH5, BLOC1S1, TSPAN10, PTPN11, ARHGAP21) leads to ([Defective visual cycle], Phagocytosis, Protein degradation, Endocytosis)
- ([Defective visual cycle], Phagocytosis, Protein degradation, Endocytosis) leads to Dry AMD
- ([Defective visual cycle], Phagocytosis, Protein degradation, Endocytosis) leads to Wet AMD
- Retinal pigment epithelial cells leads to (Mitochondrial dysfunction, Stress response, Lipid metabolism and transport)
- Retinal pigment epithelial cells leads to ([Defective visual cycle], Phagocytosis, Protein degradation, Endocytosis)
- (CFH, C2, CFB, CFI, C3, C9, PILRB, VTN, ARMS2) leads to ([Complement cascade activation], Chronic inflammation)
- ([Complement cascade activation], Chronic inflammation) leads to Wet AMD
- Choroidal capillaries leads to ([Complement cascade activation], Chronic inflammation)
- (VEGFA, TGFBR1, ADAMTS9, MMP9, MMP19) leads to Remodeling of extracellular matrix
- Remodeling of extracellular matrix leads to Wet AMD
- (COLBA1, COL10A1, COL4A3, TIMP3, ADAMTS9, TGFBR1, HTRA1, B3GALTL) leads to Remodeling of extracellular matrix

Also drawn, without a connecting line: Normal eye

Members (33): APOE, LIPC, BAIAP2L2, LSS, RAD51B, ABCA4, CETP, GPX4, PRMT6, TNFRSF10A, RDH5, BLOC1S1, TSPAN10, PTPN11, ARHGAP21, CFH, C2, CFB, CFI, C3, C9, PILRB, VTN, ARMS2, VEGFA, TGFBR1, ADAMTS9, MMP9, MMP19, COL10A1, COL4A3, TIMP3, HTRA1

This is the pathway: Pathophysiology of age-related macular degeneration
Homo sapiens pathway, WikiPathways WP5533
Classified as: age related macular degeneration; retinal pigment epithelial cell

Age-related macular degeneration (AMD) affects 13% of Americans aged 40 and older.  It degrades vision and, if severe, causes blindness. It is marked by the degeneration of photoreceptor cells and the retinal pigment epithelium (RPE), leading to distinct atrophic areas in the macula.  Individuals with geographic atrophy often experience a slow and painless decline in central vision.  This makes it difficult to read, recognize faces, or do other tasks that need good vision.

Inspired by Figure 3 in Rajanala et al. (2023).

Linked pathways: Defective visual cycle; Complement cascade activation
Diagram labels: RPE; Drusen; Drusen deposits; RPE atrophy; Abnormal RPE pigmentation; Bruch's membrane; Exudative AMD; Choroidal neovascularization; Breakdown of Bruch's membrane; Angiogenesis
References:
- Rajanala K et al. (2023) Geographic atrophy: pathophysiology and current therapeutic strategies. Front Ophthalmol (Lausanne). PMID 38983017